(Fruf)4 (Glc)1
KEGG glycan G07000

Properties
- Mass: 828.7
- Composition: (Fruf)4 (Glc)1

Cross-references
- CCSD
- GlyTouCan: G26459GE
- JCGGDB: JCGG-STR002354
